4-phytase
Rhea reaction RHEA:20960

Enzyme classification: EC 3.1.3.26, 4-phytase; EC 3.1.3.62, multiple inositol-polyphosphate phosphatase
Equation: 1D-myo-inositol hexakisphosphate + H2O = 1D-myo-inositol 1,2,3,5,6-pentakisphosphate + phosphate
Participants:
- 1D-myo-inositol hexakisphosphate [myo-inositol hexakisphosphate(12−)]: CHEBI:58130; formula C6H6O24P6, charge -12; SMILES O=P([O-])([O-])O[C@H]1[C@H](OP(=O)([O-])[O-])[C@@H](OP(=O)([O-])[O-])[C@H](OP(=O)([O-])[O-])[C@@H](OP(=O)([O-])[O-])[C@H]1OP(=O)([O-])[O-]
- H2O [water]: CHEBI:15377; formula H2O, charge 0; SMILES O
- 1D-myo-inositol 1,2,3,5,6-pentakisphosphate [1D-myo-inositol 1,2,3,5,6-pentakisphosphate(10−)]: CHEBI:58747; formula C6H7O21P5, charge -10; SMILES O=P([O-])([O-])O[C@@H]1[C@H](OP(=O)([O-])[O-])[C@H](OP(=O)([O-])[O-])[C@@H](O)[C@H](OP(=O)([O-])[O-])[C@H]1OP(=O)([O-])[O-]
- phosphate [hydrogenphosphate]: CHEBI:43474; formula HO4P, charge -2; SMILES O=P([O-])([O-])O
Reaction SMILES (left to right): O=P([O-])([O-])O[C@H]1[C@H](OP(=O)([O-])[O-])[C@@H](OP(=O)([O-])[O-])[C@H](OP(=O)([O-])[O-])[C@@H](OP(=O)([O-])[O-])[C@H]1OP(=O)([O-])[O-].[H]O[H]>>O=P([O-])([O-])O[C@@H]1[C@H](OP(=O)([O-])[O-])[C@H](OP(=O)([O-])[O-])[C@@H](O)[C@H](OP(=O)([O-])[O-])[C@H]1OP(=O)([O-])[O-].O=P([O-])([O-])O
Status: approved, chemically balanced.
Gene Ontology function: GO:0008707 inositol hexakisphosphate 4-phosphatase activity
Cross-references: MetaCyc RXN-7241; KEGG R03372

Enzymes curated in Swiss-Prot (6 proteins, 6 organisms):
- Homo sapiens (Human): MINPP1, Multiple inositol polyphosphate phosphatase 1 (Q9UNW1; physiological direction left-to-right; experimental; PMID:16759730, PMID:36589890)
- Arabidopsis thaliana (Mouse-ear cress): PAP15, Purple acid phosphatase 15 (Q9SFU3)
- Gallus gallus (Chicken): MINPP1, Multiple inositol polyphosphate phosphatase 1 (F1NPQ2; physiological direction left-to-right; by similarity)
- Mus musculus (Mouse): Minpp1, Multiple inositol polyphosphate phosphatase 1 (Q9Z2L6; physiological direction left-to-right; by similarity)
- Pongo abelii (Sumatran orangutan) (Pongo pygmaeus abelii): MINPP1, Multiple inositol polyphosphate phosphatase 1 (Q5R890; physiological direction left-to-right; by similarity)
- Rattus norvegicus (Rat): Minpp1, Multiple inositol polyphosphate phosphatase 1 (O35217; physiological direction left-to-right; by similarity)

Literature: PMID:4310376, PMID:36589890, PMID:13921788, PMID:1653239, PMID:4349266
